Relations of Homo sapiens C5orf22 in Comparative Toxicogenomics Database, through Pathway Commons

C5orf22 is affected by caffeine [PMID 35688186].